MNXR120161: reaction in the MetaNetX namespace

Reaction: anidulafungin = echinocandin B nucleus
Not balanced or not checked.
Compounds:
- anidulafungin (MNXM1103426; chebi:55346), C58H73N7O17, charge 0, SMILES CCCCCOC1=CC=C(C2=CC=C(C3=CC=C(C(=O)N[C@H]4C[C@@H](O)[C@@H](O)NC(=O)[C@@H]5[C@@H](O)[C@@H](C)CN5C(=O)[C@H]([C@@H](C)O)NC(=O)[C@H]([C@H](O)[C@@H](O)C5=CC=C(O)C=C5)NC(=O)[C@@H]5C[C@@H](O)CN5C(=O)[C@H]([C@@H](C)O)NC4=O)C=C3)C=C2)C=C1
- echinocandin B nucleus (MNXM17160; metacycM:CPD-17775), C34H52N7O15, charge 1, SMILES C[C@@H](O)[C@@H]1NC(=O)[C@H]([C@H](O)[C@@H](O)C2=CC=C(O)C=C2)NC(=O)[C@@H]2C[C@@H](O)CN2C(=O)[C@H]([C@@H](C)O)NC(=O)[C@@H]([NH3+])C[C@@H](O)[C@@H](O)NC(=O)[C@@H]2[C@@H](O)[C@@H](C)CN2C1=O

The same reaction in each source database:
- MetaCyc RXN-16525: echinocandin B nucleus => anidulafungin
- ModelSEED rxn44725: echinocandin B nucleus = anidulafungin
